# ampC

Organism: Escherichia coli K-12 MG1655
Source: RegulonDB 14.5
Location: 4377811-4378944, reverse strand
Promoter sequences: the transcription start is the capital letter

Genes in order:
1. ampC (b4150): β-lactamase

Transcription units:
- ampC, from promoter ampCp (sigma70), start -59 from ampC, sequence tacggtctggctgctatcctgacagttgtcacgctgattggtgtcgttacaatctaacgcAtcgccaatgtaaatccggcc; activated by BolA-phosphate; repressed by BolA-phosphate; ends at a mapped terminator. Weak evidence, PMID 6329713, 7010184, 7559452, 17326753.
